Regulon: PAT1 regulon
Species: Arabidopsis thaliana
Database: AGRIS AtRegNet
Regulator gene: AT5G48150, GRAS family transcription factor

Targets (2):
- 4CL1 (AT1G51680), 4-coumarate:CoA ligase 1: direct, Taylor-Teeples et al. 2014, PMID 25533953
- HCT (AT5G48930), hydroxycinnamoyl-CoA shikimate/quinate hydroxycinnamoyl transferase: direct, Taylor-Teeples et al. 2014, PMID 25533953
